Reaction: Coenzyme A + 3-Ketodecanoyl-CoA <-> Acetyl-CoA + 3-Oxooctanoyl-CoA (SABIO-RK)
MetaNetX Reaction: MNXR131594

Candida tropicalis: acetyl-CoA C-acyltransferase (EC 2.3.1.16), P33290. Source: Peroxisomal acetoacetyl-CoA thiolase and 3-ketoacyl-CoA thiolase from an n-alkane-utilizing yeast, Candida tropicalis: purification and characterization (PMID 2575092).
  3-Ketodecanoyl-CoA + Coenzyme A => 3-Oxooctanoyl-CoA + Acetyl-CoA; pH 8.3, 30 °C; Km(3-Ketodecanoyl-CoA) 1e-05 M, concentration(Coenzyme A) 0.0001 M, concentration(3-Ketodecanoyl-CoA) 2.5e-06 to 6e-05 M, Vmax 0.002 mol s^-1 g^-1